Reaction: H2O + Isomaltotetraose <-> alpha-D-Glucose + Isomaltotriose (SABIO-RK)

Streptococcus mutans: glucan 1,6-alpha-glucosidase (EC 3.2.1.70), dexB (Q99040). Source: Structural elements in dextran glucosidase responsible for high specificity to long chain substrate (PMID 16503208).
  - Isomaltotetraose + H2O => alpha-D-Glucose + Isomaltotriose; rate law Michaelis-Menten; recombinant; pH 6, 37 °C; Km(Isomaltotetraose) 0.00558 M, concentration(unknown compound) 5.48e-10 to 6.8e-06 M, kcat/Km(Isomaltotetraose) 8.94e+04 M^-1 s^-1, concentration(Isomaltotetraose) 0.0002 to 0.064 M, kcat 499 s^-1
  - Isomaltotetraose + H2O => Isomaltotriose + alpha-D-Glucose
  - H2O + Isomaltotetraose => alpha-D-Glucose + Isomaltotriose
  - H2O + Isomaltotetraose => Isomaltotriose + alpha-D-Glucose